Reaction: Glycolate + Glycine oxidase <-> Enzyme-ligand complex (SABIO-RK)

Bacillus subtilis: enzyme, thiO (O31616). Source: Glycine oxidase from Bacillus subtilis: role of histidine 244 and methionine 261 (PMID 17573175).
  Glycine oxidase + Glycolate => Enzyme-ligand complex
  Glycolate + Glycine oxidase => Enzyme-ligand complex